MNXR194704: reaction in the MetaNetX namespace

Reaction: 3 S-adenosyl-L-homocysteine (MNXM1102167) + N(6),N(6),N(6)-trimethyl-L-lysyl(37)-[histone H3] (MNXM1135075) = L-lysyl(37)-[histone H3] (MNXM1135072) + 3 S-adenosyl-L-methionine (MNXM1363767)
Not balanced or not checked.

The same reaction in each source database:
- Rhea 67108: L-lysyl(37)-[histone H3] + 3 S-adenosyl-L-methionine = N(6),N(6),N(6)-trimethyl-L-lysyl(37)-[histone H3] + 3 S-adenosyl-L-homocysteine + 3 H(+)
